MNXR172225: protein deglycase

Reaction: (R)-lactate (MNXM1371362) + 2 H(+) (MNXM1) + N-acetyl-L-cysteine (MNXM98606) = N-Acetyl-S-(1-hydroxy-2-oxopropyl)cysteine (MNXM819694) + H2O (WATER)
Mass and charge balanced.
Compounds:
- (R)-lactate (MNXM1371362; chebi:16004), C3H5O3, charge -1, SMILES C[C@@H](O)C(=O)[O-]
- H(+) (MNXM1; mnx:PROTON), H, charge 1, SMILES [H+]
- N-acetyl-L-cysteine (MNXM98606; chebi:78236), C5H8NO3S, charge -1, SMILES CC(=O)N[C@@H](CS)C(=O)[O-]
- N-Acetyl-S-(1-hydroxy-2-oxopropyl)cysteine (MNXM819694; sabiorkM:30152), C8H13NO5S, charge 0, SMILES CC(O)=NC(CSC(=O)C(C)O)C(=O)O
- H2O (WATER; mnx:WATER), H2O, charge 0, SMILES [H]O[H]
EC numbers: 3.5.1.124 (protein deglycase)

The same reaction in each source database:
- SABIO-RK 14339: H2O + N-Acetyl-S-(1-hydroxy-2-oxopropyl)cysteine = Lactate + N-Acetylcysteine
